Zinc
Cricetulus griseus, Comparative Toxicogenomics Database, MeSH D015032

Zinc results in increased expression of mRNA:
- MT1, MT2 (PMID 9443073)

Zinc binds to protein:
- PAM (PMID 16704972)

Interactions in context:
- Zinc promotes the reaction [MTF1 protein binds to MT2A promoter] (PMID 21883094)
- Zinc promotes the reaction [PTEN protein binds to MTF1 protein] (PMID 21883094)
